Trenbolone Acetate
Chrysemys picta, Comparative Toxicogenomics Database, MeSH D014204

Interactions in context:
- Trenbolone Acetate binds to and results in increased activity of AR protein (PMID 33049310)
